MNXR142764: DM ficytb5

Reaction: Ferricytochrome b5 [side 1] = Ferricytochrome b5 [side 2]
Mass and charge balanced. Transport between compartments.
Compounds:
- Ferricytochrome b5 (MNXM726596; biggM:ficytb5)

The same reaction in each source database:
- BiGG DM_ficytb5_c (DM ficytb5): Ferricytochrome b5 [model boundary] = Ferricytochrome b5 [cytosol]
